Metazoans and Intrinsic Apoptosis: An Evolutionary Analysis of the Bcl-2 Family
Metazoans and Intrinsic Apoptosis: An Evolutionary Analysis of the Bcl-2 Family. Chathura D. Suraweera, et al. Int J Mol Sci. 2022 Apr;23(7):3691. PMC8998228, F1

Simplified apoptosis schemes for vertebrates and nematodes. (a) The 17 members of the Bcl-2 family of M. musculus are indicated in the three classes. (b) The Ecdysozoan C. elegans apoptosis scheme is much simplified compared to that in mammals bearing a single Bcl-2 protein CED-9 and BH3-only protein EGl-1. The result of either signalling pathway is the activation of caspases that dismantle the cell.

Automatic matches of the figure's words to Homo sapiens gene names (unchecked): BAD, BMF, BIK, HRK, BAX, BOK
